MNXR177477: RXN-9472.c

Reaction: Fe(2+) + nicotianamine = Fe(II)-nicotianamine
Mass and charge balanced.
Compounds:
- Fe(2+) (MNXM1370983; chebi:29033), Fe, charge 2, SMILES [Fe+2]
- nicotianamine (MNXM732378; chebi:58249), C12H21N3O6, charge 0, SMILES [NH3+][C@@H](CC[NH2+][C@@H](CC[NH+]1CC[C@H]1C(=O)[O-])C(=O)[O-])C(=O)[O-]
- Fe(II)-nicotianamine (MNXM97535; metacycM:CPD-10157), C12H21FeN3O6, charge 2, SMILES [Fe+2].[NH3+][C@@H](CC[NH2+][C@@H](CC[NH+]1CCC1C(=O)[O-])C(=O)[O-])C(=O)[O-]

The same reaction in each source database:
- ModelSEED rxn25597 (RXN-9472.c): Nicotianamine + Fe+2 = Fe(II)-NA
